Reaction: NADH + pyruvate = NAD(+) + (R)-lactaldehyde + H2O
Not balanced or not checked.
Compounds:
- NADH (MNXM10; chebi:57945), C21H27N7O14P2, charge -2, SMILES NC(=O)C1=CN([C@@H]2O[C@H](COP(=O)([O-])OP(=O)([O-])OC[C@H]3O[C@@H](N4C=NC5=C4N=CN=C5N)[C@H](O)[C@@H]3O)[C@@H](O)[C@H]2O)C=CC1
- pyruvate (MNXM23; chebi:15361), C3H3O3, charge -1, SMILES CC(=O)C(=O)[O-]
- NAD(+) (MNXM8; chebi:57540), C21H26N7O14P2, charge -1, SMILES NC(=O)C1=CC=C[N+]([C@@H]2O[C@H](COP(=O)([O-])OP(=O)([O-])OC[C@H]3O[C@@H](N4C=NC5=C4N=CN=C5N)[C@H](O)[C@@H]3O)[C@@H](O)[C@H]2O)=C1
- (R)-lactaldehyde (MNXM909; chebi:17167), C3H6O2, charge 0, SMILES C[C@@H](O)C=O
- H2O (WATER; mnx:WATER), H2O, charge 0, SMILES [H]O[H]

The same reaction in each source database:
- ModelSEED: H2O + NAD + D-Lactaldehyde = NADH + Pyruvate + 4 H+

Names: aldehyde dehydrogenase [NAD(P)+]; ALDEHYDE-DEHYDROGENASE-NADORNOP+-RXN.c.metaexp.CPD-358_NAD_NADH_PYRUVATE; ALDH; aldehyde:NAD(P)+ oxidoreductase; aldehyde dehydrogenase [NAD(P)(+)]
EC numbers: 1.2.1.5 (aldehyde dehydrogenase [NAD(P)(+)])
Source identifiers: ModelSEED rxn36502
MetaNetX MNXR181818
